A compound

[Properties]
Formula: C4H6O6
Exact mass: 150.0164
Mol weight: 150.09

[Reactions]
this compound <=> Oxaloacetate + H2O (R00340, EC 4.2.1.81)

The compound described above: (S,S)-Tartaric acid
KEGG compound C02107
Also called: (S,S)-Tartrate; D-Tartrate; D-Tartaric acid; (2S,3S)-Tartaric acid; (-)-Tartaric acid

[Cross-references]
CAS: 147-71-7
PubChem: 5189
ChEBI: 15672
PDB-CCD: TAR[PDBj]
NIKKAJI: J9.264I
